KLF4 (KLF transcription factor 4)
Homo sapiens, CollecTRI

Content: signed transcription factor to target gene interactions collected from curated and text-mined resources

Activated targets (63):
- PFKP (phosphofructokinase, platelet): ExTRI, NTNU curated, TRRUST; PMID 21586797
- NANOG (Nanog homeobox): ExTRI, NTNU curated, Pavlidis2021, TFactS, TRRUST; PMID 19522013
- CDH1 (cadherin 1): ExTRI, NTNU curated, Pavlidis2021, TRRUST; PMID 20356845, 21746878, 22407433, 22854048, 23376074, 23451207
- TGFBR1 (transforming growth factor beta receptor 1): ExTRI, NTNU curated; PMID 20375011
- MFN2 (mitofusin 2): ExTRI, NTNU curated; PMID 20711222
- ACTA2 (actin alpha 2, smooth muscle): ExTRI, NTNU curated; PMID 16858008, 18511453, 22241174, 23646205
- SLC46A1 (solute carrier family 46 member 1): NTNU curated; PMID 23313509
- TGFB1 (transforming growth factor beta 1): ExTRI, NTNU curated; PMID 23646205
- MTF2 (metal response element binding transcription factor 2): ExTRI, NTNU curated; PMID 18831784
- BDKRB2 (bradykinin receptor B2): ExTRI, NTNU curated, TRRUST; PMID 15632413
- IL17A (interleukin 17A): CytReg, ExTRI, NTNU curated; PMID 21076063, 21685331
- GHRL (ghrelin and obestatin prepropeptide): ExTRI, NTNU curated; PMID 19327128
- CLMP (CXADR like cell adhesion molecule): ExTRI, GEREDB, NTNU curated; PMID 17620326
- CDKN2B (cyclin dependent kinase inhibitor 2B): Pavlidis2021; PMID 21746878
- HSP90AB1 (heat shock protein 90 alpha family class B member 1): ExTRI, NTNU curated; PMID 19669938
- SLC5A6 (solute carrier family 5 member 6): ExTRI, NTNU curated; PMID 16959947, 17135299
- MMP2 (matrix metallopeptidase 2): TRRUST; PMID 22407433
- HSP90AA1 (heat shock protein 90 alpha family class A member 1): GEREDB; PMID 19669938
- CEBPB (CCAAT enhancer binding protein beta): ExTRI, NTNU curated; PMID 18396140
- TAGLN (transgelin): NTNU curated, TRRUST; PMID 18511453, 19486889
- IAPP (islet amyloid polypeptide): ExTRI, NTNU curated; PMID 12919939, 14675715
- THBD (thrombomodulin): GEREDB, SIGNOR, TRRUST; PMID 17339326, 19661484
- IL10 (interleukin 10): ExTRI, NTNU curated; PMID 17719562, 22653776
- DLK2 (delta like non-canonical Notch ligand 2): ExTRI, NTNU curated; PMID 22306741
- KLF4 (KLF transcription factor 4): ExTRI, NTNU curated; PMID 12087155, 22337869, 22854048
- NPNT (nephronectin): SIGNOR; PMID 23612709
- TERT (telomerase reverse transcriptase): GEREDB, GOA; PMID 20629177, 22723415
- LEFTY1 (left-right determination factor 1): ExTRI, NTNU curated, Pavlidis2021; PMID 16954384
- LAMA3 (laminin subunit alpha 3): ExTRI, GEREDB, NTNU curated, TRRUST; PMID 11551969
- CD55 (CD55 molecule (Cromer blood group)): ExTRI, GEREDB, NTNU curated; PMID 18435741
- CD14 (CD14 molecule): TRRUST; PMID 17762869
- NOS3 (nitric oxide synthase 3): GEREDB, GOA; PMID 17339326, 22430140
- SCN2A (sodium voltage-gated channel alpha subunit 2): TRRUST; PMID 20331458
- GPA33 (glycoprotein A33): DoRothEA-A, ExTRI, GEREDB, HTRI, NTNU curated, TRRUST; PMID 12853980, 19551868
- KRT4 (keratin 4): ExTRI, GEREDB, NTNU curated; PMID 10802067, 14647409
- PLAUR (plasminogen activator, urokinase receptor): ExTRI, NTNU curated; PMID 15031282
- CTBP2 (C-terminal binding protein 2): ExTRI, NTNU curated; PMID 18831784
- DMP1 (dentin matrix acidic phosphoprotein 1): ExTRI, NTNU curated; PMID 23558921
- KPNA2 (karyopherin subunit alpha 2): ExTRI, NTNU curated; PMID 21664354
- ATF3 (activating transcription factor 3): ExTRI, NTNU curated, TRRUST; PMID 21205742
- TP53 (tumor protein p53): ExTRI, NTNU curated, SIGNOR, TRRUST; PMID 16244670, 17308127, 17659301, 18511453, 21132436
- DSPP (dentin sialophosphoprotein): ExTRI, NTNU curated; PMID 23430263, 23558921
- COL8A1 (collagen type VIII alpha 1 chain): ExTRI, NTNU curated; PMID 19168440
- SLC4A7 (solute carrier family 4 member 7): ExTRI, NTNU curated; PMID 24088818
- KRT19 (keratin 19): TRRUST; PMID 10859317
- HSPA8 (heat shock protein family A (Hsp70) member 8): ExTRI, NTNU curated, SIGNOR, TRRUST; PMID 18379898
- LAMC1 (laminin subunit gamma 1): ExTRI, NTNU curated; PMID 12034813
- CDKN1C (cyclin dependent kinase inhibitor 1C): TRRUST; PMID 19544095
- CDH5 (cadherin 5): ExTRI, NTNU curated, TRRUST; PMID 20724706
- CDKN1B (cyclin dependent kinase inhibitor 1B): ExTRI, NTNU curated, TRRUST; PMID 18559508, 21763782, 22170594
- IVL (involucrin): ExTRI, NTNU curated, TRRUST; PMID 23599428
- PTGS2 (prostaglandin-endoperoxide synthase 2): ExTRI, GEREDB, NTNU curated; PMID 20946687
- TKT (transketolase): ExTRI, NTNU curated; PMID 18469187
- PSG5 (pregnancy specific beta-1-glycoprotein 5): ExTRI, NTNU curated; PMID 16563348
- CDKN1A (cyclin dependent kinase inhibitor 1A): DoRothEA-A, ExTRI, HTRI, NTNU curated, TRRUST; PMID 10749849, 18483411, 18645021, 19737957, 21132436, 21224073, 21652709, 21763782, 22750490, 23861801, 23884787
- AGRP (agouti related neuropeptide): ExTRI, NTNU curated; PMID 20980461
- AQP3 (aquaporin 3 (Gill blood group)): GEREDB; PMID 18469187
- ASS1 (argininosuccinate synthase 1): GOA; PMID 22430140
- ALPI (alkaline phosphatase, intestinal): TRRUST; PMID 12919939
- NPHS1 (NPHS1 adhesion molecule, nephrin): ExTRI, NTNU curated; PMID 24812666
- SCARB1 (scavenger receptor class B member 1): ExTRI, NTNU curated; PMID 20718868
- BIRC3 (baculoviral IAP repeat containing 3): NTNU curated; PMID 12919939
- ALPL (alkaline phosphatase, biomineralization associated): NTNU curated; PMID 23558921

Repressed targets (35):
- ACTG2 (actin gamma 2, smooth muscle): ExTRI, NTNU curated; PMID 10954723, 16858008
- BIRC5 (baculoviral IAP repeat containing 5): DoRothEA-A, ExTRI, HTRI, NTNU curated, TRRUST; PMID 19361279
- CCNB1 (cyclin B1): ExTRI, GEREDB, NTNU curated, TRRUST; PMID 14627709
- CCND1 (cyclin D1): DoRothEA-A, ExTRI, HTRI, NTNU curated, TRRUST; PMID 10908361, 11005769, 19737957, 21132436, 21224073, 23861801, 23884787
- CCNE1 (cyclin E1): ExTRI, GEREDB, NTNU curated; PMID 15806166
- CD86 (CD86 molecule): ExTRI, GEREDB, NTNU curated; PMID 20519630
- CXCL10 (C-X-C motif chemokine ligand 10): ExTRI, GEREDB, NTNU curated; PMID 20519630
- CYP11A1 (cytochrome P450 family 11 subfamily A member 1): NTNU curated; PMID 18056793
- CYP1A1 (cytochrome P450 family 1 subfamily A member 1): ExTRI, GEREDB, NTNU curated, TRRUST; PMID 9651398
- ENG (endoglin): ExTRI, NTNU curated; PMID 15570219
- F3 (coagulation factor III, tissue factor): NTNU curated; PMID 17339326
- FOXM1 (forkhead box M1): ExTRI, NTNU curated; PMID 23598278
- GSTP1 (glutathione S-transferase pi 1): ExTRI, GEREDB, NTNU curated; PMID 12186428
- HDC (histidine decarboxylase): ExTRI, NTNU curated, TRRUST; PMID 14670968, 17827213
- ID3 (inhibitor of DNA binding 3): ExTRI, GEREDB, NTNU curated; PMID 12087069, 19618124
- IFITM3 (interferon induced transmembrane protein 3): ExTRI, NTNU curated, TRRUST; PMID 21531817
- ITGAD (integrin subunit alpha D): ExTRI, NTNU curated; PMID 15561714
- LDLR (low density lipoprotein receptor): NTNU curated; PMID 18056793
- LXN (latexin): TRRUST; PMID 23364479
- MAPK8 (mitogen-activated protein kinase 8): ExTRI, NTNU curated; PMID 23451207
- MSC (musculin): ExTRI, NTNU curated; PMID 20519630
- MYH10 (myosin heavy chain 10): ExTRI, NTNU curated; PMID 18511453
- MYOCD (myocardin): ExTRI, NTNU curated; PMID 15623517, 23702880, 23967268, 24060351
- NPPA (natriuretic peptide A): ExTRI, GEREDB, NTNU curated; PMID 19729022
- ODC1 (ornithine decarboxylase 1): ExTRI, GEREDB, NTNU curated, TRRUST; PMID 12297499, 15570219
- RARA (retinoic acid receptor alpha): TRRUST; PMID 19531492
- SELE (selectin E): ExTRI, GEREDB, NTNU curated; PMID 17209004, 24470523
- SERPINE1 (serpin family E member 1): ExTRI, GEREDB, NTNU curated; PMID 16169848
- SNAI2 (snail family transcriptional repressor 2): ExTRI, NTNU curated; PMID 22203039, 22937066
- SOD1 (superoxide dismutase 1): ExTRI, NTNU curated, SIGNOR, TRRUST; PMID 23370975
- STAR (steroidogenic acute regulatory protein): NTNU curated; PMID 18056793
- TNF (tumor necrosis factor): SIGNOR; PMID 22378047
- VCAM1 (vascular cell adhesion molecule 1): ExTRI, GEREDB, NTNU curated; PMID 17209004, 24470523
- VDR (vitamin D receptor): ExTRI, NTNU curated, TRRUST; PMID 22677193
- VEGFA (vascular endothelial growth factor A): ExTRI, NTNU curated, TRRUST; PMID 23451207, 23926105

Targets with no sign in the literature, counted as activated by default (31):
- GDF15 (growth differentiation factor 15): ExTRI, NTNU curated, TRRUST; PMID 20385121, 22750490
- CCND2 (cyclin D2): ExTRI, NTNU curated; PMID 17878366
- NOS2 (nitric oxide synthase 2): GEREDB; PMID 16169848, 20946687
- SPRR2A (small proline rich protein 2A): GEREDB; PMID 14647409
- CDK4 (cyclin dependent kinase 4): ExTRI, NTNU curated; PMID 23884787
- ITIH3 (inter-alpha-trypsin inhibitor heavy chain 3): ExTRI, NTNU curated; PMID 14557073
- SPRR1A (small proline rich protein 1A): GEREDB; PMID 14647409
- VIM (vimentin): ExTRI, NTNU curated; PMID 23451207
- EPCAM (epithelial cell adhesion molecule): ExTRI, NTNU curated; PMID 20064925
- TRH (thyrotropin releasing hormone): ExTRI, NTNU curated; PMID 21182892
- ZNF750 (zinc finger protein 750): TRRUST; PMID 25228645
- IFNB1 (interferon beta 1): CytReg; PMID 25531393
- CTNNB1 (catenin beta 1): ExTRI, NTNU curated; PMID 23451207
- SLC19A2 (solute carrier family 19 member 2): ExTRI, NTNU curated; PMID 12900388
- CDH2 (cadherin 2): ExTRI, NTNU curated; PMID 23451207
- CDX2 (caudal type homeobox 2): TRRUST; PMID 23202735
- MAPK7 (mitogen-activated protein kinase 7): GEREDB; PMID 20551324
- SOX2 (SRY-box transcription factor 2): GEREDB; PMID 20689077
- CIITA (class II major histocompatibility complex transactivator): ExTRI, NTNU curated; PMID 23733190
- SLC39A4 (solute carrier family 39 member 4): ExTRI, NTNU curated; PMID 19147802
- NOTCH1 (notch receptor 1): ExTRI, NTNU curated; PMID 19717984, 20442780
- EDN1 (endothelin 1): ExTRI, NTNU curated; PMID 23451207
- POU5F1 (POU class 5 homeobox 1): GEREDB; PMID 20689077
- AGTR1 (angiotensin II receptor type 1): ExTRI, NTNU curated; PMID 22282354
- LAMA1 (laminin subunit alpha 1): ExTRI, NTNU curated, TRRUST; PMID 14634001, 17141338
- MYC (MYC proto-oncogene, bHLH transcription factor): ExTRI, NTNU curated; PMID 17974960
- HSPA1A (heat shock protein family A (Hsp70) member 1A): ExTRI, NTNU curated; PMID 18379898
- IL6 (interleukin 6): CytReg, ExTRI, NTNU curated, TRRUST; PMID 23846700, 27413250
- IL1B (interleukin 1 beta): CytReg, ExTRI, NTNU curated, TRRUST; PMID 22449968
- CCL2 (C-C motif chemokine ligand 2): ExTRI, GOA, NTNU curated; PMID 20946687, 22267480
- HMGB1 (high mobility group box 1): ExTRI, NTNU curated; PMID 18197146
